Lipid droplets involvement in (+)ssRNA virus infections
ssRNA Virus and Host Lipid Rearrangements: Is There a Role for Lipid Droplets in SARS-CoV-2 Infection?. Francesca Pagliari, et al. Front Mol Biosci. 2020;7:578964. PMC7579428, F2

Lipid droplets involvement in (+)ssRNA virus infections. LDs seem to be involved in all the (+)ssRNA virus infection stages. During the first steps of a virus life cycle, thanks to a tight connection with ER vesicles and DMVs, LDs can serve as a platform for virus replication and assembly. LDs are also involved in the inflammation responses. Once viral signatures activate TLRs, an immune signaling cascade is initiated through the activation of the NF-κB pathway leading to the expression of downstream target genes. FFAs generated from LD metabolism rearrangement can also function as activating stimuli to NF-κB itself. cPLA2α localizes on the LD surface where it releases AA, which is converted in eicosanoids supporting inflammation. On the other side, LDs can hinder inflammation by activating PPAR anti-inflammatory signaling pathways or blocking virus replication and assembly through viperin, which localizes on LD surface. Created with BioRender.com.

Automatic matches of the figure's words to Homo sapiens gene names (unchecked): TLR1, TLR3, TLR4, TLR5, TLR6, TLR8, TLR9, TLR2, TLR7, TLR10, NFKB1, NFKB2, REL, RELA, RELB, TNF, PPARA, PPARG, PPARD, RXRB, RXRG, RXRA, STAT1, STAT5A, STAT6, STAT2, STAT3, STAT4, STAT5B, COX4I1, COX6A1, COX6A2, COX6B1, COX7A1, COX7A2, COX8A, COX10, COX11, COX5A, COX17, COX4I2, COX8C, COX5B, COX7B, COX15, COX6B2, COX7B2
